Organism: Burkholderia
Source: RegPrecise 3
Regulator type: Transcription factor
Genomes: Burkholderia mallei ATCC 23344 (7 genes); Burkholderia xenovorans LB400 (1 genes); Burkholderia vietnamiensis G4 (7 genes); Burkholderia pseudomallei K96243 (7 genes); Burkholderia cepacia AMMD (7 genes); Burkholderia phymatum STM815 (7 genes); Burkholderia sp. 383 (7 genes); Burkholderia glumae BGR1 (7 genes)
Most common sites: ATTGTTGACAAT, ATTGTCGACAAA, TTTGTCGACAAA, TTTGTCAACAAA, TTTGTTGACAAA, ATTGTTGACAAA

Regulated gene orthologs, most conserved first:
- uraR (Predicted transcriptional regulator for pyrimidine utilization, GntR family): 8 of 8 genomes (BMA1511, Bxe_A1922, Bcep1808_1891, BPSL2121, Bamb_1954, Bphy_1303, Bcep18194_A5281, bglu_1g13090)
- pbuT (Xanthine/uracil permease): 7 of 8 genomes (BMA1510, Bcep1808_1890, BPSL2120, Bamb_1953, Bphy_1302, Bcep18194_A5280, bglu_1g13100)
- hyuE (Hydantoin racemase (EC 5.1.99.-)): 7 of 8 genomes (BMA1509, Bcep1808_1889, BPSL2119, Bamb_1952, Bphy_1301, Bcep18194_A5279, bglu_1g13110)
- COG0726 (putative polysaccharide deacetylase family protein): 7 of 8 genomes (BMA1508, Bcep1808_1888, BPSL2118, Bamb_1951, Bphy_1300, Bcep18194_A5278, bglu_1g13120)
- uraO (Urate oxidase (EC 1.7.3.3)): 7 of 8 genomes (BMA1507, Bcep1808_1887, BPSL2117, Bamb_1950, Bphy_1299, Bcep18194_A5277, bglu_1g13130)
- allC (Allantoicase (EC 3.5.3.4)): 7 of 8 genomes (BMA1505, Bcep1808_1886, BPSL2116, Bamb_1949, Bphy_1298, Bcep18194_A5276, bglu_1g13140)
- allA (Ureidoglycolate hydrolase (EC 3.5.3.19)): 7 of 8 genomes (BMA1504, Bcep1808_1885, BPSL2115, Bamb_1948, Bphy_1297, Bcep18194_A5275, bglu_1g13150)

Regulog: UraR - Burkholderia
Biological process: Pyrimidine utilization
Effector: Uracil
Regulator family: GntR/Others
